A compound

Properties
- Formula: C3H4N2O2
- Exact mass: 100.0273
- Mol weight: 100.08

The compound described above: Hydantoin
KEGG compound C05146
Also called: Glycolylurea

Cross-references
- CAS: 461-72-3
- PubChem: 7564
- PDB-CCD: HYN[PDBj]
- NIKKAJI: J2.588G
